Pathway figure: Oscillatory model for regulation of motility in M. xanthus
Paper: Dual Biochemical Oscillators May Control Cellular Reversals in Myxococcus xanthus. Erik Eckhert, et al. Biophys J. 2014 Dec 2;107(11):2700-2711. PMC4255590, Figure 1

Caption: Oscillatory model for regulation of motility in M. xanthus. M. xanthus Frz and Mgl proteins can be depicted as either (a) as a simple circuit diagram or (b) a network diagram of biochemical interactions. The pathway requires the Che-like Frz proteins, and the Ras-like GTPase Mgl for regulating motility. Unlike E. coli, there are no random reorienting tumbles; in M. xanthus the entire cell polarity switches, causing the cell to retread its path. Our model is based on the following steps: An external stimulus (not required) causes a conformational change in the FrzCD receptor that stimulates autokinase activity of FrzE. Phosphotransfer from FrzE∼P to FrzZ causes a dissociation of FrzZ∼P from FrzE. FrzZ∼P disrupts the MglB-MglA complex at the leading pole releasing MglA. A new polarity is established by MglA, which interacts with the coiled coil domain proteins AglZ and FrzS to regulate motor activity of the two motility systems at the leading pole. FrzF methyltransferase activity and feedback from FrzG onto FrzCD adapt the system. Feedback from AglZ to FrzCD, and from the motors on to MglA form a dual oscillation cycle. To see this figure in color, go online.
